MNXR106324: Utilized transport

Reaction: (R)-carnitine (MNXM1105737) [side 1] + (9Z)-hexadecenoate (MNXM1107900) [side 2] = (R)-carnitine (MNXM1105737) [side 2] + (9Z)-hexadecenoate (MNXM1107900) [side 1]
Mass and charge balanced. Transport between compartments.

The same reaction in each source database:
- BiGG r2514 (Utilized transport): L-Carnitine [cytosol] + Hexadecenoate (n-C16:1) [endoplasmic reticulum] = Hexadecenoate (n-C16:1) [cytosol] + L-Carnitine [endoplasmic reticulum]
- BiGG r2514e (Transport of Hexadecenoate (N-C16:1) via Carnitine Antiport): L-Carnitine [cytosol] + Hexadecenoate (n-C16:1) [extracellular] = Hexadecenoate (n-C16:1) [cytosol] + L-Carnitine [extracellular]
- BiGG r2514m (Transport of Hexadecenoate (N-C16:1) via Carnitine Antiport, Mitochondrial): L-Carnitine [cytosol] + Hexadecenoate (n-C16:1) [mitochondrion] = Hexadecenoate (n-C16:1) [cytosol] + L-Carnitine [mitochondrion]
